Stuffed Methyltransferase Catalyzes Penultimate Step of Pyochelin Biosynthesis
Stuffed Methyltransferase Catalyzes Penultimate Step of Pyochelin Biosynthesis. Trey A. Ronnebaum, et al. Biochemistry. ;58(6):665-678. PMC6372355, F1

A) Biosynthetic pathway for pyochelin production. PchA, an isochorismate synthase, and PchB, an isochorismate pyruvate lyase, convert chorismate to salicylate. PchD-G consists of 12 different domains constituting three NRPS modules with three tailoring domains. Together, they assemble pyochelin from salicylate and two l-cysteines, with co-substrates AdoMet, ATP, and NADPH. AdoMet = S-adenosylmethionine, AdoHcys = S-adenosylhomocysteine. PchD is a stand-alone adenylation domain (A; blue). PchE has N- and C-terminal thiolation domains (T; yellow), a cyclization domain (Cy; grey), an adenylation domain (A; blue) and a stuffed epimerase domain (E; purple). PchG is a stand-alone NADPH-dependent reductase. PchF is a full-NRPS module consisting of 5 different domains: a cyclization domain (Cy; grey), adenylation domain (A; blue), stuffed methyltransferase tailoring domain (M; red), thiolation domain (T; yellow), and thioesterase domain (TE; green). B) PchF-FL refers to the “full-length” protein, whereas PchF-AMT only includes the stuffed adenylation methyltransferase didomain and the thiolation domain. G667I-PchF-AMT has a mutation to the proposed AdoMet binding domain of the variant PchF-AMT. C) The proposed order of chemistries performed by PchF. PchF incorporates l-cysteine to the growing peptide chain. The Cy-domain of PchF continues chain elongation by generating a peptide bond between l-cysteine and the upstream hydroxyphenyl-d-thiazoline moiety of PchE (an intermediate attached to the Ppant of the T-domain of PchE). The Cy-domain then cyclizes the cysteine to form a hydroxyphenyl-(d)-thiazoline-(l)-thiazoline intermediate. PchG (green) reduces the terminal thiazoline of the hydroxyphenyl-bis-heterocycle to thiazolidine using NADPH. The stuffed methyltransferase domain of PchF catalyzes the AdoMet-dependent methyl transfer (highlighted in red) onto the nitrogen of the newly reduced thiazolidine ring before transferring the complete heterocyclic siderophore to the TE-domain releasing the fully mature pyochelin by hydrolysis in the TE-domain. The alternate synthetic schemes where methyl transfer occurs at a different position in the sequence of biosynthesis are shown in . D) During reconstitution assays, premature hydrolysis releases peptidyl intermediates during biosynthesis. Intermediates previously recovered by Walsh and colleagues are noted with an asterisk. Intermediate analogs used as potential substrates in this study are surrounded by a square. Nomenclature of intermediates is as follows: HP, hydroxyphenyl; Tox, thiazole; T, thiazoline; Tred, thiazolidine; CO2- carboxyl; Et, ethyl; Me/M, methyl.
